Drug: Cobomarsen (USAN/INN)
KEGG drug D11163

Properties
  Formula: C148H177N52O77P13S13
  Exact mass: 4732.4491
  Mol weight: 4735.7951
  Type: Antisense oligonucleotide

Efficacy
  Antineoplastic, microRNA inhibitor

Targets
  MIR155

Pathways of the targets
  MicroRNAs in cancer (hsa05206)

Classification
  Target-based classification of drugs > Nucleic acids > RNAs > MicroRNAs > MIR155

Comment
  Treatment of hematologic malignancies

Cross-references
  CAS: 1848257-52-2
  PubChem: 376219087
